The Fungal Septal Pore (FSP) Family (TC 1.Q.1)
==============================================

Transporter Classification Database family. Class 1: Channels/Pores; subclass 1.Q: .

The Fungal Septal Pore (FSP) Family Multicellular fungi possess cell-to-cell channels (septal pores) that allow intercellular communication and transport. Using a combination of MS of Woronin body-associated proteins and a bioinformatics approach that identifies related proteins based on composition and character, Lai et al. 2012 identified 17 septal pore-associated (SPA) proteins that localize to the septal pore in rings and pore-centered foci. SPA proteins are not homologous at the primary sequence level but share overall physical properties with intrinsically disordered proteins. Some SPA proteins form aggregates at the septal pore, and in vitro assembly assays suggest aggregation through a nonamyloidal mechanism involving mainly α-helical and disordered structures. SPA loss-of-function phenotypes include excessive septation, septal pore degeneration, and uncontrolled Woronin body activation. The data of Lai et al. 2012 identified the septal pore as a complex subcellular compartment and focal point for the assembly of unstructured proteins controlling diverse aspects of intercellular connectivity.